Regulator: ALDH1A1
Type: protein
Organism: Homo sapiens
Identifier: P00352
Protein name: Aldehyde dehydrogenase 1A1

Targets:
- ALDH1A1 up-regulates the quantity of D-glycerate (small molecule) by chemical modification. PMID 23444097
- ALDH1A1 up-regulates the quantity of all-trans-retinoic acid (small molecule) by chemical modification. PMID 21621639
- ALDH1A1 down-regulates the quantity of D-glyceraldehyde (small molecule) by chemical modification. PMID 23444097
- ALDH1A1 down-regulates the quantity of retinal (small molecule) by chemical modification. PMID 21621639